Pathway figure: An overview of resistance to Human epidermal growth factor receptor 2 (Her2) targeted therapies in breast cancer
Paper: An overview of resistance to Human epidermal growth factor receptor 2 (Her2) targeted therapies in breast cancer. Ahmed M. Elshazly, et al. Cancer Drug Resist. 2022;5(2):472-486. PMC9255238, F1
Candidate Homo sapiens genes, from OCR of the figure and alias matching: FAS, CD36, IGF1, IGF1R, MTOR, PTEN, HGF, SRC, EZH2

Caption: Signaling pathways involved in the development of resistance to Human epidermal growth factor receptor 2 (Her2)-targeted therapy. A central element of resistance appears to be PI3K/AKT/mTOR signaling, which may demonstrate persistent activation through c-MET, IGF-1, p-Src, or interference with PTEN and PP2A mediated suppression of mTOR and downstream signaling at the level of p70S6K and 4EBP1. PP2A activity could also be inhibited by EZH2-mediated slicing of the PP2A regulatory B-subunit. miRNAs and p-Src can also promote the loss of PTEN activity. Resistance could also be mediated through c-MET or IGF1 activation of the RAS/MAPK signaling pathway well as IGF-1; IGF1 can also induce Her2 receptor phosphorylation. p27Kip1 expression is reduced via SCFSKP E3 ubiquitin-mediated degradation, which can be augmented by IGF-1 or via miRNAs which are overexpressed through p-Src, causing loss of cyclin E/CDK2 control and promoting cell cycle progression. CD36 contributed to tumor growth and resistance to Her 2 targeted therapies by providing FAs as a critical energy source for tumorigenesis. PTEN: Phosphatase and tensin homolog; IGF: insulin-like growth factor; MAPK: mitogen-activated protein kinase; FAs: fatty acids.
